Biosynthesis of mycophenolic acid in Penicillium brevicompactum

Organism: Penicillium brevicompactum (NCBI taxon 5074)
Biosynthetic class: PKS, Type I
Locus: HQ731031.1, positions 7000-32485. Evidence linking the locus to the compound: Knock-out studies
Annotation: completeness complete, quality questionable.

Compounds
- mycophenolic acid: C17H20O6, 320.1260 Da; class Cyclic polyketide, Atypical terpenoid; SMILES COC1=C(C\C=C(/C)CCC(O)=O)C(O)=C2C(=O)OCC2=C1C; bioactivity: antibacterial, antifungal, antiviral, immunosuppressive, inhibitor; structure evidence: Mass spectrometry [doi:10.1128/aem.03015-10]; database ids chebi:168396, npatlas:NPA015757, pubchem:446541, chembl:CHEMBL866, chemspider:393865

Genes, in cluster order
- mpaA (ADY00128.1; 315 aa, - strand): putative prenyl transferase. predicted role: biosynthetic, additional; domains ubiA
- mpaB (ADY00129.1; 392 aa, + strand): MpaB
- mpaC (ADY00130.1; 2448 aa, - strand): polyketide synthase. predicted role: biosynthetic; domain order PKS_KS(Iterative-KS) - PKS_AT - PKS_DH - PP-binding - cMT
- mpaD (ADY00131.1; 396 aa, + strand): putative P450 monooxygenase. predicted role: biosynthetic, additional; domains p450
- mpaE (ADY00132.1; 261 aa, + strand): putative metallo-beta-lactamase superfamily II enzyme
- mpaF (ADY00133.1; 527 aa, - strand): putative inosine monophosphate dehydrogenase
- mpaG (ADY00134.1; 398 aa, - strand): putative O-methyltransferase. predicted role: biosynthetic, additional
- mpaH (ADY00135.1; 433 aa, - strand): putative hydrolase. predicted role: biosynthetic, additional; domains Abhydrolase_6

References: PMID 21398490, PMID 4472552, doi:10.1128/aem.03015-10, doi:10.1002/ejoc.201900245, doi:10.7164/antibiotics.22.165, doi:10.7164/antibiotics.21.463, doi:10.1128/am.18.1.14-20.1969, doi:10.1111/j.1600-065x.1993.tb00652.x, doi:10.7164/antibiotics.22.358